# fatty acid oxidation (PW000758)

Organism: Escherichia coli K-12 MG1655
Source: ECMDB

## Proteins
3-ketoacyl-CoA thiolase (fadA, b3845, P21151); 3-ketoacyl-CoA thiolase_ (fadI, b2342, P76503); Fatty acid oxidation complex subunit alpha_ (fadJ, b2341, P77399); Long-chain-fatty-acid--CoA ligase (fadD, b1805, P69451); Probable enoyl-CoA hydratase paaF (paaF, b1393, P76082); Short-chain-fatty-acid--CoA ligase (fadK, b1701, P38135)

## Metabolites
Acetyl-CoA; Adenosine monophosphate; Adenosine triphosphate; Coenzyme A; Hydrogen ion; NAD; NADH; Pyrophosphate; Water; trans-2-Enoyl-OPC4-CoA; trans-2-Enoyl-OPC6-CoA